Pathway: IMP biosynthesis via de novo pathway
Organism: Haemophilus ducreyi (strain 35000HP / ATCC 700724)

Class: Purine metabolism

Sub-pathway: N(2)-formyl-N(1)-(5-phospho-D-ribosyl)glycinamide from N(1)-(5-phospho-D-ribosyl)glycinamide (formate route)
Step 1 of 1: Formate-dependent phosphoribosylglycinamide formyltransferase, gene purT (HD_0548), UniProt Q7VNI4, EC 6.3.1.21
  N(1)-(5-phospho-beta-D-ribosyl)glycinamide + formate + ATP => N(2)-formyl-N(1)-(5-phospho-beta-D-ribosyl)glycinamide + ADP + phosphate + H(+) [RHEA:24829]
  Function: Involved in the de novo purine biosynthesis. Catalyzes the transfer of formate to 5-phospho-ribosyl-glycinamide (GAR), producing 5-phospho-ribosyl-N-formylglycinamide (FGAR). Formate is provided by PurU via hydrolysis of 10-formyl-tetrahydrofolate.
  Evidence for the pathway: by sequence model
